gingerol
Homo sapiens, Comparative Toxicogenomics Database, MeSH C007845

Gingerol results in decreased expression of protein:
- BCL2, BIRC5, KLKB1 (PMID 18030663)
- BID, CFLAR, XIAP (PMID 25034532)
- CCNB1, CCNE1 (PMID 28249781)
- CCND1, CDK4 (PMID 18058799)
- SNAI2, VIM (PMID 32926756)
- MMP2 (PMID 17683926)
- PTGES (PMID 27645308)

Gingerol results in increased expression of protein:
- BAX, CASP3, CASP9, TP53 (PMID 18030663)
- APAF1 (PMID 19481070)
- GDF15 (PMID 18058799)
- GSK3B (PMID 27645308)
- LATS1 (PMID 32926756)
- TNFRSF10B (PMID 25034532)

Gingerol results in decreased expression of mRNA:
- CCNB1, CCNE1, CDK1, CDKN1A, CDKN1B (PMID 28249781)
- MMP2, MMP9 (PMID 17683926)
- BCL2 (PMID 19481070)
- CCND1 (PMID 18058799)

Gingerol results in increased expression of mRNA:
- APAF1, BAX, CASP3, CASP9 (PMID 19481070)
- DUSP10 (PMID 17151092)
- GDF15 (PMID 18058799)
- PTGES (PMID 27645308)

Gingerol results in increased cleavage of protein:
- CASP3, CASP8, CASP9 (PMID 28249781)

Gingerol affects the localization of protein:
- CTNNB1 (PMID 18058799)
- RELA (PMID 17454143)
- YAP1 (PMID 32926756)

Gingerol results in decreased activity of protein:
- MMP2, MMP9 (PMID 17683926)
- HTR3A (PMID 26456648)

Gingerol results in decreased expression of protein modified form:
- MTOR, RPS6KB1 (PMID 28249781)

Gingerol affects the expression of mRNA:
- PTGS2 (PMID 17454143)

Gingerol affects the expression of protein:
- PTGS2 (PMID 17454143)

Gingerol results in decreased phosphorylation of protein:
- RB1 (PMID 18058799)

Gingerol results in increased susceptibility to protein:
- TNFSF10 (PMID 25034532)

Interactions in context:
- gingerol inhibits the reaction [ABCB1 protein results in increased transport of Digoxin] (PMID 18385293)
- gingerol inhibits the reaction [Hydrogen Peroxide results in increased phosphorylation of AKT1 protein] (PMID 27451028)
- Acetylcysteine inhibits the reaction [gingerol results in increased expression of BAX protein] (PMID 25034532)
- gingerol inhibits the reaction [Testosterone results in decreased expression of BAX protein] (PMID 18030663)
- Acetylcysteine inhibits the reaction [gingerol results in decreased expression of BCL2 protein] (PMID 25034532)
- [gingerol co-treated with Hydrogen Peroxide] results in increased expression of BCL2 protein (PMID 27451028)
- gingerol inhibits the reaction [Testosterone results in increased expression of BCL2 protein] (PMID 18030663)
- [gingerol co-treated with Hydrogen Peroxide] results in increased expression of BECN1 protein (PMID 27451028)
- Acetylcysteine inhibits the reaction [gingerol results in decreased expression of BID protein] (PMID 25034532)
- Acetylcysteine inhibits the reaction [gingerol results in decreased expression of BIRC5 protein] (PMID 25034532)
- gingerol inhibits the reaction [Testosterone results in increased expression of BIRC5 protein] (PMID 18030663)
- Acetylcysteine inhibits the reaction [[TNFSF10 protein co-treated with gingerol] results in increased cleavage of CASP3 protein] (PMID 25034532)
- gingerol inhibits the reaction [Testosterone results in decreased expression of CASP3 protein] (PMID 18030663)
- [TNFSF10 protein co-treated with gingerol] results in increased cleavage of CASP3 protein (PMID 25034532)
- Acetylcysteine inhibits the reaction [[TNFSF10 protein co-treated with gingerol] results in increased cleavage of CASP8 protein] (PMID 25034532)
- [TNFSF10 protein co-treated with gingerol] results in increased cleavage of CASP8 protein (PMID 25034532)
- gingerol inhibits the reaction [Testosterone results in decreased expression of CASP9 protein] (PMID 18030663)
- [gingerol co-treated with Cycloheximide] results in increased degradation of CCND1 protein (PMID 18058799)
- Acetylcysteine inhibits the reaction [gingerol results in decreased expression of CFLAR protein] (PMID 25034532)
- gingerol inhibits the reaction [mono-(2-ethylhexyl)phthalate results in increased phosphorylation of CHEK2 protein] (PMID 28988496)
- gingerol promotes the reaction [IL1B protein results in increased expression of CTNNB1 protein] (PMID 27645308)
- CYP2C19 mRNA results in increased susceptibility to gingerol (PMID 29555536)
- gingerol inhibits the reaction [CYP3A4 protein results in increased hydroxylation of Midazolam] (PMID 18385293)
- gingerol inhibits the reaction [Glucose results in increased secretion of FN1 protein] (PMID 21829520)
- GSK3B protein affects the reaction [gingerol results in increased expression of GDF15 protein] (PMID 18058799)
- PRKCE protein affects the reaction [gingerol results in increased expression of GDF15 protein] (PMID 18058799)
- Ro 31-8220 inhibits the reaction [gingerol results in increased expression of GDF15 protein] (PMID 18058799)
- gingerol inhibits the reaction [IL1B protein results in increased expression of GSK3B protein] (PMID 27645308)
- gingerol inhibits the reaction [IL1B protein results in increased phosphorylation of GSK3B protein] (PMID 27645308)
- gingerol inhibits the reaction [Testosterone results in increased expression of KLKB1 protein] (PMID 18030663)
- [gingerol co-treated with Hydrogen Peroxide] results in increased expression of MAP1LC3B protein modified form (PMID 27451028)
- gingerol inhibits the reaction [YAP1 protein results in increased expression of MMP2 protein] (PMID 32926756)
- gingerol inhibits the reaction [Hydrogen Peroxide results in increased phosphorylation of MTOR protein] (PMID 27451028)
- gingerol affects the phosphorylation of and affects the activity of NFKBIA protein (PMID 17454143)
- Acetylcysteine inhibits the reaction [[TNFSF10 protein co-treated with gingerol] results in increased cleavage of PARP1 protein] (PMID 25034532)
- [TNFSF10 protein co-treated with gingerol] results in increased cleavage of PARP1 protein (PMID 25034532)
- gingerol inhibits the reaction [Glucose results in increased expression of SNAI1 mRNA] (PMID 21829520)
- gingerol inhibits the reaction [YAP1 protein results in increased expression of SNAI2 protein] (PMID 32926756)
- TP53 protein affects the reaction [gingerol results in increased expression of TNFRSF10B protein] (PMID 25034532)
- [gingerol results in increased expression of TP53 protein] which results in increased susceptibility to TNFSF10 protein (PMID 25034532)
- TP53 protein affects the reaction [gingerol results in increased susceptibility to TNFSF10 protein] (PMID 25034532)
- gingerol inhibits the reaction [mono-(2-ethylhexyl)phthalate results in increased expression of TP53 protein] (PMID 28988496)
- [Testosterone co-treated with gingerol] results in increased expression of TP53 protein (PMID 18030663)
- UGT2B4 protein results in increased glucuronidation of gingerol (PMID 25393417)
- gingerol inhibits the reaction [YAP1 protein results in increased expression of VIM protein] (PMID 32926756)
- [gingerol co-treated with YAP1 protein] results in increased phosphorylation of YAP1 protein (PMID 32926756)
- gingerol results in decreased expression of and results in increased phosphorylation of YAP1 protein (PMID 32926756)

Effects on cell and tissue processes:
- gingerol results in decreased activation of protein kinase B activity, in HeLa Cells (PMID 28249781)
- [BCL2 mutant form co-treated with gingerol] results in increased apoptotic process, in Neuroglia, Cell Line, Tumor (PMID 25034532)
- BCL2 protein inhibits the reaction [[TNFSF10 protein co-treated with gingerol] results in increased apoptotic process], in Neuroglia, Cell Line, Tumor (PMID 25034532)
- gingerol inhibits the reaction [Hydrogen Peroxide results in increased apoptotic process], in Human Umbilical Vein Endothelial Cells (PMID 27451028)
- [TNFSF10 protein co-treated with gingerol] results in increased apoptotic process, in Neuroglia, Cell Line, Tumor (PMID 25034532)
- gingerol inhibits the reaction [YAP1 protein results in increased cell migration], in Kidney, Cell Line, Tumor (PMID 32926756)
- gingerol results in decreased cell migration, in Kidney, Cell Line, Tumor (PMID 32926756)
- 3-methyladenine inhibits the reaction [gingerol inhibits the reaction [Hydrogen Peroxide results in decreased cell population proliferation]], in Human Umbilical Vein Endothelial Cells (PMID 27451028)
- [BCL2 mutant form co-treated with gingerol] results in decreased cell population proliferation, in Neuroglia, Cell Line, Tumor (PMID 25034532)
- gingerol inhibits the reaction [Hydrogen Peroxide results in decreased cell population proliferation], in Human Umbilical Vein Endothelial Cells (PMID 27451028)
- gingerol results in decreased cell population proliferation, in Neuroglia, Cell Line, Tumor (PMID 25034532)
- [TNFSF10 protein co-treated with gingerol] results in decreased cell population proliferation, in Neuroglia, Cell Line, Tumor (PMID 25034532)
- gingerol results in decreased cellular metabolic process, in Uterus, Cell Line, Tumor (PMID 36341865)
- gingerol inhibits the reaction [mono-(2-ethylhexyl)phthalate results in increased cellular response to DNA damage stimulus], in Human Umbilical Vein Endothelial Cells (PMID 28988496)
- gingerol inhibits the reaction [[mono-(2-ethylhexyl)phthalate affects glutathione metabolic process] which results in decreased abundance of Glutathione], in Human Umbilical Vein Endothelial Cells, Intracellular Space (PMID 28988496)
- gingerol results in decreased lamellipodium, in Kidney, Cell Line, Tumor (PMID 32926756)
- gingerol inhibits the reaction [[mono-(2-ethylhexyl)phthalate affects lipid catabolic process] which results in increased abundance of Malondialdehyde], in Human Umbilical Vein Endothelial Cells (PMID 28988496)
- [CYP2C19 mRNA results in increased susceptibility to gingerol] which results in increased negative regulation of cell population proliferation, in HEK293 Cells (PMID 29555536)
- Fluorouracil promotes the reaction [gingerol results in increased positive regulation of apoptotic process], in HeLa Cells (PMID 28249781)
- gingerol promotes the reaction [Fluorouracil results in increased positive regulation of apoptotic process], in HeLa Cells (PMID 28249781)
- gingerol promotes the reaction [Paclitaxel results in increased positive regulation of apoptotic process], in HeLa Cells (PMID 28249781)
- Paclitaxel promotes the reaction [gingerol results in increased positive regulation of apoptotic process], in HeLa Cells (PMID 28249781)
- gingerol results in decreased positive regulation of cell population proliferation, in HeLa Cells (PMID 28249781)
- gingerol results in decreased positive regulation of phosphatidylinositol 3-kinase signaling, in HeLa Cells (PMID 28249781)
- gingerol promotes the reaction [Adenosine Monophosphate results in increased positive regulation of protein serine/threonine kinase activity], in HeLa Cells (PMID 28249781)
- gingerol results in increased positive regulation of release of cytochrome c from mitochondria, in HeLa Cells (PMID 28249781)
- 3-methyladenine inhibits the reaction [gingerol inhibits the reaction [Hydrogen Peroxide results in increased reactive oxygen species biosynthetic process]], in Human Umbilical Vein Endothelial Cells (PMID 27451028)
- gingerol inhibits the reaction [Hydrogen Peroxide results in increased reactive oxygen species biosynthetic process], in Human Umbilical Vein Endothelial Cells (PMID 27451028)
- Acetylcysteine inhibits the reaction [gingerol results in increased reactive oxygen species metabolic process], in Neuroglia, Cell Line, Tumor (PMID 25034532)
- gingerol inhibits the reaction [[mono-(2-ethylhexyl)phthalate affects reactive oxygen species metabolic process] which results in increased abundance of Reactive Oxygen Species], in Human Umbilical Vein Endothelial Cells, Intracellular Space (PMID 28988496)
- gingerol results in increased reactive oxygen species metabolic process, in Neuroglia, Cell Line, Tumor (PMID 25034532)
- gingerol results in increased regulation of cell cycle, in HeLa Cells (PMID 28249781)
- gingerol inhibits the reaction [Hydrogen Peroxide affects regulation of mitochondrial membrane potential], in Human Umbilical Vein Endothelial Cells (PMID 27451028)
- gingerol inhibits the reaction [mono-(2-ethylhexyl)phthalate affects regulation of mitochondrial membrane potential], in Human Umbilical Vein Endothelial Cells, Mitochondria (PMID 28988496)
- gingerol affects regulation of p38MAPK cascade, in HeLa Cells (PMID 28249781)
- gingerol inhibits the reaction [mono-(2-ethylhexyl)phthalate results in decreased superoxide dismutase activity], in Human Umbilical Vein Endothelial Cells (PMID 28988496)
- gingerol results in decreased wound healing, spreading of cells, in Kidney, Cell Line, Tumor (PMID 32926756)
